Organism: multiple species (generic pathway)

Steps (the source gives no order; links and order are inferred where one step's product is used by another):

1. Dissociation
Inputs: proenkephalin [Golgi apparatus]
Outputs: leu-Enkephalin [exocytic vesicle] + peptide E [exocytic vesicle] + peptide F [exocytic vesicle] + met-Enkephalin [exocytic vesicle]
Where:
  proenkephalin: family of Homo sapiens PENK; Bos taurus PENK; Danio rerio penka, penkb; Mus musculus Penk; Pan troglodytes PENK; Rattus norvegicus Penk; Xenopus tropicalis penk
  leu-Enkephalin: family of Homo sapiens PENK; Bos taurus PENK; Danio rerio penka, penkb; Mus musculus Penk; Pan troglodytes PENK; Rattus norvegicus Penk; Xenopus tropicalis penk
  peptide E: family of Homo sapiens PENK; Bos taurus PENK; Danio rerio penka, penkb; Mus musculus Penk; Pan troglodytes PENK; Rattus norvegicus Penk; Xenopus tropicalis penk
  peptide F: family of Homo sapiens PENK; Bos taurus PENK; Danio rerio penka, penkb; Mus musculus Penk; Pan troglodytes PENK; Rattus norvegicus Penk; Xenopus tropicalis penk
  met-Enkephalin: family of Homo sapiens PENK; Bos taurus PENK; Danio rerio penka, penkb; Mus musculus Penk; Pan troglodytes PENK; Rattus norvegicus Penk; Xenopus tropicalis penk
Followed by: step 2, step 3

2. Transport
Inputs: leu-Enkephalin [exocytic vesicle]
Outputs: leu-Enkephalin
Activators (+): SNARE COMPLEX [exocytic vesicle]
Where:
  SNARE COMPLEX: family of Homo sapiens VAMP2, SNAP25, VAMP3, VAMP8, SNAP29, STX3, SNAP23, VAMP1; Anopheles gambiae 1281784; Arabidopsis thaliana SNAP29, SNAP33, SNAP30; Aspergillus nidulans FGSC A4 ANIA_08769; Bos taurus SNAP25, VAMP1, VAMP2, VAMP3, VAMP8; Caenorhabditis briggsae A0AAE9JL12; Caenorhabditis elegans snb-1, snap-29, aex-4, ric-4; Canis lupus familiaris VAMP8; Danio rerio stx3b, vamp2, vamp8, snap25b, snap25a; Drosophila melanogaster Snap24, nSyb, Syb, Snap25, Snap29; Gallus gallus SNAP25; Macaca mulatta SNAP29, VAMP2, VAMP8, SNAP23, STX3, SNAP25; Monodelphis domestica F6XYX9, SNAP25, STX3; Mus musculus Stx3, Snap25, Vamp3, Vamp2, Vamp1, Snap29, Vamp8, Snap23; Ornithorhynchus anatinus SNAP25; Pan troglodytes SNAP25, SNAP23, STX3, SNAP29, VAMP3, VAMP2; Rattus norvegicus Vamp3, Stx3, Vamp8, Vamp1, Vamp2, Snap29; Saccharomyces cerevisiae S288C SNC2, SNC1; Schizosaccharomyces pombe 972h- syb1; Strongylocentrotus purpuratus GeneID_373401
Followed by: step 4

3. Transport
Inputs: met-Enkephalin [exocytic vesicle]
Outputs: met-Enkephalin
Activators (+): SNARE COMPLEX [exocytic vesicle]
Followed by: step 4

4. Heterodimer association
Inputs: leu-Enkephalin + Complex (GDP/G-protein/ Sigma, Mu, Kappa) [cytosol] + met-Enkephalin
Outputs: Complex (GDP/G-protein/ Sigma receptor/Enkephalin) [cytosol]
Where:
  Complex (GDP/G-protein/ Sigma, Mu, Kappa) = complex of GDP, G-protein, Mu or Delta receptor
  G-protein: family of Homo sapiens GNG3, GNG4, GNAI1, GNG2, GNAI3, GNG12, GNG7, GNG5, GNB3, GNG10, GNB1, GNG8, GNGT2, GNB2, GNAI2, GNB4, GNB5; Anopheles gambiae 1276580, 1276572, AGAP005912, 1281667, AGAP005911; Arabidopsis thaliana GB1; Aspergillus nidulans FGSC A4 sfaD; Bos taurus GNB3, GNB2, GNB1, GNG5, GNG7, GNB4, GNG4, GNG10, GNAI1, GNG3, GNG8, GNGT2, GNG2, GNG12; Branchiostoma floridae LOC118415195, LOC118430472; Caenorhabditis elegans gpb-1, gpb-2; Canis lupus familiaris GNG3, GNB4, GNG8, LOC119877015, GNB1, A0A8I3PWP4, GNAI2; Ciona intestinalis gi1; Cryptococcus deneoformans JEC21 CND03830; Danio rerio gng7, gnai2a, gnb3a, gnai1, gnb1a, gng5, gnaia, gnai3, gnai2b, gnb1b, gnb5a, gng3, gngt2a, gnb4a, gnb3b, gnb5b; Dictyostelium discoideum gpbA; Dictyostelium purpureum DICPUDRAFT_93216; Drosophila melanogaster Gbeta13F, Gbeta5, Galphai, Gbeta76C; Gallus gallus RCJMB04_22c19, GNG5, GNAI1, GNB4, GNB1; Ixodes scapularis Gbeta13F; Macaca mulatta GNB4, GNG7, GNG5, GNG2, GNB1, GNB5, GNB3, GNAI3, GNG4, GNAI2, GNG12; Monodelphis domestica GNG3, GNB3, GNG10, GNG4, GNG12, GNB4, A0A5F8GE23, GNAI1, GNG8, GNB1; Mus musculus Gng4, Gng10, Gnai3, Gnb4, Gnb1, Gngt2, Gng5, Gng7, Gnai1, Gng12, Gnb3, Gng3, Gnb2, Gnb5, Gng2, Gng8, Gnai2; Neurospora crassa OR74A gnb-1; Ornithorhynchus anatinus GNB1, GNG4, GNG5, GNG2, GNAI1, GNG7, GNB4; Pan troglodytes GNG3, GNG10, GNB2, GNAI3, GNG4, GNB5, GNG5, GNG12, GNB4, GNB3, GNAI2; Rattus norvegicus Gng8, Gng5, Gnb2, Gnb3, Gnai2, Gnb1, Gnai3, Gng7, Gng12, Gng3; Saccharomyces cerevisiae S288C STE4; Schizosaccharomyces pombe 972h- git5; Sclerotinia sclerotiorum 1980 UF-70 SS1G_03482; Xenopus tropicalis gng2, gng3, gnai3, gng7
  Mu or Delta receptor: family of Homo sapiens OPRD1; Monodelphis domestica OPRM1; Mus musculus Oprd1, Oprm1; Pan troglodytes OPRD1; Rattus norvegicus Oprd1, Oprm1
  Complex (GDP/G-protein/ Sigma receptor/Enkephalin) = complex of Enkephalin, Mu or Delta receptor, G-protein, GDP
  Enkephalin: family of Homo sapiens PDYN, PENK; Bos taurus PENK, PDYN; Danio rerio penka, penkb; Macaca mulatta PDYN; Mus musculus Penk; Pan troglodytes PENK, PDYN; Rattus norvegicus Penk, Pdyn; Xenopus tropicalis penk
Followed by: step 5

5. Dissociation
Inputs: GTP + Complex (GDP/G-protein/ Sigma receptor/Enkephalin)
Outputs: GDP + Complex (Sigma receptor/Enkephalin) + Complex (GTP/G-protein) {active}
Takes place in: cytosol
Where:
  Complex (Sigma receptor/Enkephalin) = complex of Mu or Delta receptor, Enkephalin
  Complex (GTP/G-protein) {active} = complex of G-protein, GTP
Followed by: step 6, step 8

6. State transition
Inputs: AC
Outputs: AC {active}
Takes place in: cytosol
Inhibitors (-): Complex (GTP/G-protein) {active}
Where:
  AC: family of Homo sapiens ADCY7, ADCY2; Bos taurus ADCY2, ADCY7; Macaca mulatta ADCY2, ADCY7; Monodelphis domestica ADCY2; Mus musculus Adcy7, Adcy2; Ornithorhynchus anatinus ADCY2; Pan troglodytes ADCY7; Rattus norvegicus Adcy2, Adcy7
Followed by: step 7

7. State transition
Inputs: ATP
Outputs: cAMP
Takes place in: cytosol
Enzyme or catalyst: AC {active}
Followed by: hyperpolarization, fine motor control, Analgesic

8. State transition
Inputs: K+ channel
Outputs: K+ channel {active}
Takes place in: cytosol
Regulated by: Complex (GTP/G-protein) {active}
Followed by: step 9

9. Transport
Inputs: K+ [cytosol]
Outputs: K+
Activators (+): K+ channel {active} [cytosol]

Participating genes (30): ADCY2, ADCY7, GNAI1, GNAI2, GNAI3, GNB1, GNB2, GNB3, GNB4, GNB5, GNG10, GNG12, GNG2, GNG3, GNG4, GNG5, GNG7, GNG8, GNGT2, OPRD1, PDYN, PENK, SNAP23, SNAP25, SNAP29, STX3, VAMP1, VAMP2, VAMP3, VAMP8

These steps make up the pathway: Opioid proenkephalin pathway
PANTHER Pathway P05915

Outcomes:
- Analgesic: regulated by: cAMP
- Analgesic: regulated by: K+
- fine motor control: regulated by: cAMP
- fine motor control: regulated by: K+
- hyperpolarization: activators (+): cAMP
- hyperpolarization: activators (+): K+

No pathway definition